Deoxy-adenosine + Orthophosphate = 2-Deoxy-D-ribose 1-phosphate + Adenine ( Purine nucleotides and Nucleosides metabolism )

Organism: Homo sapiens
Source: INOH (Pathway Commons 12) MI0036693

Steps:

Step 1. Transference
Equation: Adenine + 2-Deoxy-D-ribose 1-phosphate <=> Orthophosphate + Deoxy-adenosine
Location: cell
Catalyst: ECGF1 (TYMP)
Where:
  Deoxy-adenosine = 2'-deoxyadenosine

Genes (1): TYMP